Relations between molecules in a Saccharomyces cerevisiae pathway from KEGG.
Pathway Commons derived these pairs by rule from the database's reactions. Any PMIDs belong to those reactions, and may not test the pair.

hydrogen peroxide is used to produce pyridoxine.
pyridoxamine is used to produce pyridoxamine 5'-phosphate [PMID 10987144, 15249053].
pyridoxine is used to produce Pyridoxal, hydrogen peroxide; pyridoxine 5'-phosphate [PMID 10987144, 15249053].
Pyridoxal is used to produce pyridoxine; pyridoxal 5'-phosphate [PMID 10987144, 15249053].
Each of D-ribulose 5-phosphate, L-glutamine, D-glyceraldehyde 3-phosphate is used to produce L-glutamic acid, pyridoxal 5'-phosphate.
4-(phosphonooxy)-L-threonine is used to produce 4-hydroxy-L-threonine.
pyridoxine 5'-phosphate is used to produce hydrogen peroxide, pyridoxal 5'-phosphate [PMID 15182361].
hydrogen peroxide reacts with Pyridoxal.
D-ribulose 5-phosphate reacts with D-glyceraldehyde 3-phosphate, L-glutamine.
L-glutamine reacts with D-glyceraldehyde 3-phosphate.

Genes (0): 
Small molecules (13): 4-(phosphonooxy)-L-threonine; 4-hydroxy-L-threonine; D-glyceraldehyde 3-phosphate; D-ribulose 5-phosphate; L-glutamic acid; L-glutamine; Pyridoxal; hydrogen peroxide; pyridoxal 5'-phosphate; pyridoxamine; pyridoxamine 5'-phosphate; pyridoxine; pyridoxine 5'-phosphate

Pathway: Vitamin B6 metabolism
Linked maps: Butanoate metabolism